Curated chemical-gene interactions, Comparative Toxicogenomics Database
Organism: Oryctolagus cuniculus

Interactions in context:
- PON1 protein results in increased hydrolysis of the compound (PMID 21382471)

Compound: 4-nitrophenyl acetate (MeSH C008642)
